MNXR158121: Formation of HDL

Reaction: ApoC1 + ApoC2 + ApoC3 + ApoE + ApoA1 + 2 cholesterol + 2 phosphatidylcholine(1+) + Triacylglycerol (homo sapiens) = High Density Lipoprotein
Not balanced or not checked.
Compounds:
- ApoC1 (MNXM1092067; biggM:HC00006)
- ApoC2 (MNXM1092068; biggM:HC00007)
- ApoC3 (MNXM1092069; biggM:HC00008)
- ApoE (MNXM1092070; biggM:HC00009)
- ApoA1 (MNXM163754; biggM:HC00004)
- cholesterol (MNXM726122; chebi:16113), C27H46O, charge 0, SMILES CC(C)CCC[C@@H](C)[C@H]1CC[C@H]2[C@@H]3CC=C4C[C@@H](O)CC[C@]4(C)[C@H]3CC[C@]12C
- phosphatidylcholine(1+) (MNXM726687; chebi:49183), C10H19NO8P*2, charge 1, SMILES [*]C(=O)OCC(COP(=O)(O)OCC[N+](C)(C)C)OC([*])=O
- Triacylglycerol (homo sapiens) (MNXM9170; biggM:tag_hs), C6H5O6*3, charge 0, SMILES [*]C(=O)OCC(COC([*])=O)OC([*])=O
- High Density Lipoprotein (MNXM1093142; biggM:hdl_hs)

The same reaction in each source database:
- BiGG HDL_HSSYN (Formation of HDL): High Density Lipoprotein = 2 Chsterol c + 2 Phosphatidylcholine (homo sapiens) + Triacylglycerol (homo sapiens) + ApoA1 + ApoC1 + ApoC2 + ApoC3 + ApoE
